FOSL2 (Homo sapiens): relations recorded in PhosphoSitePlus

FOSL2 has its phosphorylation controlled by MAPK1 [PMID 18452278, 19276368, 20068231, 21712546, 22424773, 22617229 and 5 more]; MAPK3 [PMID 18452278, 19276368, 20068231, 21712546, 22424773, 22617229 and 5 more].